Strictosidine aglycone (cpd02108) in ModelSEED biochemistry

formula C21H25N2O4, charge 1, mass 368.0; SMILES C=C[C@H]1[C@H](O)OC=C(C(=O)OC)[C@H]1C[C@@H]1[NH2+]CCc2c1[nH]c1ccccc21; InChIKey HXLWDALZXJIPSY-LPIRWUFSSA-O

Synonyms: (1S)-1-{[(2R,3R,4S)-2-hydroxy-5-(methoxycarbonyl)-3-ethenyl-3,4-dihydro-2H-pyran-4-yl]methyl}-2,3,4,9-tetrahydro-1H-beta-carbolin-2-ium; strictosidine aglycone cation; strictosidine-aglycone

KEGG C03309; MetaCyc STRICTOSIDINE-AGLYCONE; ChEBI 58012

Formed in:
- H2O + Strictosidine => D-Glucose + Strictosidine aglycone (rxn02704, EC 3.2.1.105)
- Dialdehyde => Strictosidine aglycone (rxn04076)
- H2O + Strictosidine <=> beta-D-Glucose + Strictosidine aglycone (rxn15431, EC 3.2.1.105)
- H2O + Strictosidine <=> Strictosidine aglycone + alpha-D-Glucose (rxn15432, EC 3.2.1.105)
- Catharanthine => Strictosidine aglycone (rxn41145)
Consumed in:
- Strictosidine aglycone <=> H2O + 4,21-Dehydrogeissoschizine (rxn24705)
- Strictosidine aglycone <=> Tabersonine (rxn46658)
- Strictosidine aglycone => H2O + H+ + Cathenamine (rxn58435)